Slc16a2 (MGI:MGI:1203732)
GO-CAM causal activity model. Organism: Mus musculus.

Annotated activities:
- Slc16a2 acts causally upstream of or within thyroid hormone transport (occurs in liver) [genetic interaction: PMID 24248460]
- Slc16a2 acts causally upstream of or within thyroid hormone transport (occurs in kidney) [mutant phenotype: PMID 24248460]
- Slc16a2 acts causally upstream of or within thyroid hormone transport (occurs in serum) [genetic interaction: PMID 24248460]
Other statements:
- Slc16a2 (acts upstream of or within, negative effect thyroid hormone generation (occurs in thyroid gland)) [mutant phenotype: PMID 24248460]
- Slc16a2 (acts upstream of or within, negative effect thyroid-stimulating hormone secretion (occurs in pituitary gland)) [genetic interaction: PMID 24248460]